A KEGG ortholog group

Functional classification
  KEGG Orthology (KO) > Brite Hierarchies > Protein families: genetic information processing > Transcription factors
  Transcription factors > Eukaryotic type > Zinc finger > Cys2His2 BED

Name of this ortholog: zinc finger BED domain-containing protein 4
KEGG ortholog K24640
Symbol: ZBED4

Genes in model organisms
  Homo sapiens (human): ZBED4
  Mus musculus (house mouse): Zbed4
  Drosophila melanogaster (fruit fly): CG13775
  Rattus norvegicus (rat): Zbed4
  Danio rerio (zebrafish): zbed4

References
  Saghizadeh M et al. ZBED4, a BED-type zinc-finger protein in the cones of the human retina. Invest Ophthalmol Vis Sci 50:3580-8 (2009) PMID:19369242
